A lipid-related gene of Macaca mulatta (LIPID MAPS Proteome Database).

Together, these records describe ITPKA, inositol-trisphosphate 3-kinase A (Macaca mulatta).